# Rgg regulon

Organism: Streptococcus mitis B6
Source: RegPrecise 3
Regulator type: Transcription factor
Regulation mode: activator
Size: 1 genes in 1 operons
Method: comparative genomics reconstruction; positions are relative to the first gene's start codon

Regulated operons:
- dsg. Site: TGTTGCATATATTCAAAA at -201 (score 6.1). Genes: dsg (smi_0117): Predicted sugar efflux protein.

Biological process: Cell wall metabolism
Regulator family: XRE
Regulator locus tag: smi_0116
Regulog: Rgg - Streptococcaceae
